EC 5.1.1.20, L-Ala-D/L-Glu epimerase (SABIO-RK enzyme)
Class: Isomerases > Racemases and epimerases > Acting on amino acids and derivatives

Reactions measured:
- L-Alanyl-D-methionine <-> L-Alanyl-L-methionine
- L-Alanyl-D-glutamate <-> L-Alanyl-L-glutamate
- L-Alanyl-D-aspartate <-> L-Alanyl-L-aspartate